SNQ2 (SGD:S000002418)
Organism: Saccharomyces cerevisiae S288C
Type: Gene Ontology causal activity model

Annotated activities:
- SNQ2 has ABC-type xenobiotic transporter activity [PMID 7629127]
- SNQ2 acts in intracellular monoatomic cation homeostasis [PMID 8985171]
Other statements:
- SNQ2 (located in cell periphery) [PMID 26928762]
- SNQ2 (located in mitochondrion) [PMID 16823961]
- SNQ2 (located in plasma membrane) [PMID 12469340]